1-alkyl-2-acyl-sn-glycero-3-phosphoethanolamine (Homo sapiens): relations recorded in Recon X
The pairs below are inferred automatically from reactions and complexes. Any citations are for those, not for the pair itself.

1-alkyl-2-acyl-sn-glycero-3-phosphoethanolamine is produced from 1-alkyl-2-acyl-sn-glycerol; CDP-ethanolamine(1-).